Organism: Staphylococcus saprophyticus subsp. saprophyticus (strain ATCC 15305 / DSM 20229 / NCIMB 8711 / NCTC 7292 / S-41)

Sub-pathway: (S)-dihydroorotate from bicarbonate
Step 1 of 3: Carbamoyl phosphate synthase small chain, gene carA (SSP1570), UniProt Q49WY3, EC 6.3.5.5
  hydrogencarbonate + L-glutamine + 2 ATP + H2O = carbamoyl phosphate + L-glutamate + 2 ADP + phosphate + 2 H(+) [RHEA:18633]
  L-glutamine + H2O = L-glutamate + NH4(+) [RHEA:15889]
  Evidence for the pathway: by sequence model
Step 1 of 3: Carbamoyl phosphate synthase large chain, gene carB (SSP1569), UniProt Q49WY4, EC 6.3.4.16, 6.3.5.5
  hydrogencarbonate + L-glutamine + 2 ATP + H2O = carbamoyl phosphate + L-glutamate + 2 ADP + phosphate + 2 H(+) [RHEA:18633]
  hydrogencarbonate + NH4(+) + 2 ATP = carbamoyl phosphate + 2 ADP + phosphate + 2 H(+) [RHEA:18029]
  Cofactors: Mg(2+), Mn(2+)
  Function: Large subunit of the glutamine-dependent carbamoyl phosphate synthetase (CPSase). CPSase catalyzes the formation of carbamoyl phosphate from the ammonia moiety of glutamine, carbonate, and phosphate donated by ATP, constituting the first step of 2 biosynthetic pathways, one leading to arginine and/or urea and the other to pyrimidine nucleotides. The large subunit (synthetase) binds the substrates ammonia (free or transferred from glutamine from the small subunit), hydrogencarbonate and ATP and carries out an ATP-coupled ligase reaction, activating hydrogencarbonate by forming carboxy phosphate which reacts with ammonia to form carbamoyl phosphate.
  Evidence for the pathway: by sequence model
Step 2 of 3: Aspartate carbamoyltransferase catalytic subunit, gene pyrB (SSP1572), UniProt Q49WY1, EC 2.1.3.2
  carbamoyl phosphate + L-aspartate = N-carbamoyl-L-aspartate + phosphate + H(+) [RHEA:20013]
  Evidence for the pathway: by sequence model

Sub-pathway: UMP from orotate
Step 1 of 2: Orotate phosphoribosyltransferase, gene pyrE (SSP1567), UniProt Q49WY6, EC 2.4.2.10
  orotidine 5'-phosphate + diphosphate = orotate + 5-phospho-alpha-D-ribose 1-diphosphate [RHEA:10380]
  Cofactors: Mg(2+)
  Function: Catalyzes the transfer of a ribosyl phosphate group from 5-phosphoribose 1-diphosphate to orotate, leading to the formation of orotidine monophosphate (OMP).
  Evidence for the pathway: by sequence model
Step 2 of 2: Orotidine 5'-phosphate decarboxylase, gene pyrF (SSP1568), UniProt Q49WY5, EC 4.1.1.23
  orotidine 5'-phosphate + H(+) = UMP + CO2 [RHEA:11596]
  Function: Catalyzes the decarboxylation of orotidine 5'-monophosphate (OMP) to uridine 5'-monophosphate (UMP).
  Evidence for the pathway: by sequence model

Pathway: UMP biosynthesis via de novo pathway (pyrimidine metabolism) in Staphylococcus saprophyticus subsp. saprophyticus (strain ATCC 15305 / DSM 20229 / NCIMB 8711 / NCTC 7292 / S-41).
